Transcriptomic and metabolomic analyses of root responses in Indigofera stachyodes seedlings under drought stress: a medicinal plant native to karst mountainous regions
Transcriptomic and metabolomic analyses of root responses in Indigofera stachyodes seedlings under drought stress: a medicinal plant native to karst mountainous regions. Qingqing Ye, et al. Front Plant Sci. 2025;16(NA). PMC12259631, F8

The expression levels of differential DEGs and DEMs in the phenylpropanoid biosynthesis pathway
